N-terminal-L-leucyl-L-aspartyl-Protein (cpd36750) in ModelSEED biochemistry

formula C10H17N2O4R, charge 0; SMILES *C(=O)[C@H](CC(=O)[O-])NC(=O)[C@@H]([NH3+])CC(C)C

Synonyms: L-leucyl-L-aspartyl-[protein]; Leu-Asp zwitterionic residue; N-terminal L-leucyl-L-aspartate residue; N-terminal L-leucyl-L-aspartyl-[protein]; a [protein] N-terminal L-leucyl-L-aspartate; leucylaspartyl zwitterionic residue

MetaCyc N-terminal-L-leucyl-L-aspartyl-Protein; ChEBI 133042

Formed in:
- Charged-LEU-tRNAs + Proteins-With-N-Terminal-Asp <=> LEU-tRNAs + N-terminal-L-leucyl-L-aspartyl-Protein (rxn43057, EC 2.3.2.29)
- L-Leucyl-tRNA + N-terminal L-aspartyl-[protein] <=> H+ + tRNA(Leu) + N-terminal-L-leucyl-L-aspartyl-Protein (rxn52954)